One subsystem of Gautam2020-Metabolic network of Thermotoga sp. Strain RQ7 (BioModels BIOMD0000001092), a genome-scale metabolic model of Thermotoga sp. RQ7: 1 reaction and 2 genes.
The model assigns no subsystems; reactions are grouped by the KEGG pathway of their KEGG reaction, so a group may be only a fragment of its pathway.

reaction | equation | compartment | EC | gene rule | PMID
Acetaldehyde dehydrogenase (acetylating) | Acetaldehyde + CoA + NAD -> Acetyl_CoA + H + NADH; Nicotinamide adenine dinucleotide - reduced | cytosol | 1.2.1.10 | TRQ7_RS00035 and TRQ7_RS04350 | -

Subsystem: Dioxin degradation